Microglial Inflammatory-Metabolic Pathways and Their Potential Therapeutic Implication in Major Depressive Disorder
Microglial Inflammatory-Metabolic Pathways and Their Potential Therapeutic Implication in Major Depressive Disorder. Reza Rahimian, et al. Front Psychiatry. 2022;13:871997. PMC9245023, F1

Pro-inflammatory pathways in microglia. (A) TNF-α receptor activation, induces the canonical pro-inflammatory transcriptional factors such as NFκB and subsequent production of inflammatory mediators. This pathway can be inhibited by Infliximab. (B) TLR4 ligands and secreted Gal-3 directly bind to TLR4 on the microglial surface and exacerbates inflammatory responses through induction of different cytokines and chemokines. This pathway can be inhibited by Ibudilast. (C) Activation of INF-γ receptor on microglia triggers the overexpression of inducible nitric oxide synthase (iNOS) and overproduction of nitric oxide via Janus kinase (JAK)/signal transducer and activator of transcription (STAT)/RIF-1 pathway. Corticosteroids can suppress this pathway at the level of STAT factors. (D) IL-6 trans-signaling occurs in brain cell types that have membrane bound gp130, including microglia. IL-6 bound to soluble IL-6R activates signaling through membrane bound gp130. This trans-signaling is thought to be pro-inflammatory via the induction of JAK/STAT and MAPK signaling pathways. Tocilizumab inhibits this pro-inflammatory pathway. TNF-α, tumor necrosis factor-α; IKK, the IκB kinase; NO, nitric oxide; iNOS, inducible nitric oxide synthase; IL-1β, interleukin 1 beta; IL-6, interleukin 6; JAK, Janus kinase; STAT, signal transducer and activator of transcription; RIF-1, replication timing regulatory factor 1; MAPK, a mitogen-activated protein kinase; TLR4, toll-like receptor 4; MYD88, myeloid differentiation primary response 88; TRIF, TIR-domain-containing adapter-inducing interferon-β; IRAK, interleukin 1 receptor associated kinase; TRAF, TNF receptor associated factor; IFN-β, interferon-β; IFN-γ, interferon gamma.

Possible Homo sapiens genes, matched automatically to the figure's text: RIF1, TRAF6, TLR4, MYD88
